Regulator: CTI6
Species: Saccharomyces cerevisiae S288C
Database: Saccharomyces Genome Database
Regulator gene: YPL181W, Cti6p

Activated targets (2):
- ICL1 (YER065C), isocitrate lyase 1: quantitative polymerase chain reaction
- FBP1 (YLR377C), fructose 1,6-bisphosphate 1-phosphatase: quantitative polymerase chain reaction
